EC 2.3.1.188: omega-hydroxypalmitate O-feruloyl transferase (BRENDA)
Reaction: Feruloyl-CoA + 16-hydroxypalmitate = CoA + 16-feruloyloxypalmitate
Class: Transferases > Acyltransferases > Transferring groups other than aminoacyl groups
MetaCyc pathways: esterified suberin biosynthesis

Protein in Nicotiana tabacum: studied in [Lotfy 1995, Lotfy 1996]
Substrates and products in Nicotiana tabacum: feruloyl-CoA + 1-tetradecanol -> CoA + (E)-tetradecyl 3-(4-hydroxy-3-methoxyphenyl)acrylate (82% of the activity with 16-hydroxypalmitic acid) [Lotfy 1995, Lotfy 1996]; feruloyl-CoA + 16-hydroxypalmitic acid -> CoA + (E)-16-(3-(4-hydroxy-3-methoxyphenyl)acryloyloxy)hexadecanoic acid [Lotfy 1995, Lotfy 1996]; feruloyl-CoA + 1-dodecanol -> CoA + (E)-dodecyl 3-(4-hydroxy-3-methoxyphenyl)acrylate (49% of the activity with 16-hydroxypalmitic acid) [Lotfy 1996]; feruloyl-CoA + 1-hexadecanol -> CoA + (E)-hexadecyl 3-(4-hydroxy-3-methoxyphenyl)acrylate [Lotfy 1996]; feruloyl-CoA + 1-pentadecanol -> CoA + (E)-pentadecyl 3-(4-hydroxy-3-methoxyphenyl)acrylate (53% of the activity with 16-hydroxypalmitic acid) [Lotfy 1996]; feruloyl-CoA + 15-hydroxypentadecanoic acid -> CoA + (E)-15-(3-(4-hydroxy-3-methoxyphenyl)acryloyloxy)pentadecanoic acid (68% of the activity with 16-hydroxypalmitate) [Lotfy 1996]; feruloyl-CoA + hexadecane-1,16-diol -> CoA + (E)-16-hydroxyhexadecyl 3-(4-hydroxy-3-methoxyphenyl)acrylate (52% of the activity with 16-hydroxypalmitic acid) [Lotfy 1996]; no substrate: 18-hydroxy-cis-9-octadecenoic acid [Lotfy 1996]; p-coumaroyl-CoA + 16-hydroxypalmitic acid -> CoA + (E)-16-(3-(4-hydroxyphenyl)acryloyloxy)hexadecanoic acid (51% of the activity with feruloyl-CoA) [Lotfy 1996]; sinapoyl-CoA + 16-hydroxypalmitic acid -> CoA + (E)-16-(3-(4-hydroxy-3,5-dimethoxyphenyl)acryloyloxy)hexadecanoic acid (50% of the activity with feruloyl-CoA) [Lotfy 1996]
KM in Nicotiana tabacum: 0.0003 mM for 16-hydroxypalmitic acid (pH 7.0, 30°C) [Lotfy 1996]; 0.0007 mM for hexadecan-1,16-diol (pH 7.0, 30°) [Lotfy 1996]; 0.001 mM for 1-Tetradecanol (pH 7.0, 30°C) [Lotfy 1996]; 0.002 mM for 1-hexadecanol (pH 7.0, 30°C) [Lotfy 1996]; 0.002 mM for 1-Dodecanol (pH 7.0, 30°C) [Lotfy 1996]; 0.0033 mM for sinapoyl-CoA (pH 7.0, 30°C) [Lotfy 1996]; 0.01 mM for p-Coumaroyl-CoA (pH 7.0, 30°C) [Lotfy 1996]; 0.0112 mM for 15-hydroxypentadecanoic acid (pH 7.0, 30°C) [Lotfy 1996]; 0.015 mM for feruloyl-CoA (pH 7.0, 30°C) [Lotfy 1996]
Specific activity in Nicotiana tabacum: 0.0208 µmol/min/mg (substrate 1-tetradecanol, pH 7.0) [Lotfy 1995]; 0.0288 µmol/min/mg (substrate 16-hydroxypalmitate, pH 7.0) [Lotfy 1995]
Source tissue in Nicotiana tabacum: cell suspension culture [Lotfy 1995]; no activity in stem or leaf [Lotfy 1995]; root [Lotfy 1995]; cell suspension culture (late logarithmic phase) [Lotfy 1996]
Subunits in Nicotiana tabacum: x * 55000, SDS-PAGE [Lotfy 1996]
Molecular weight in Nicotiana tabacum: 55000 Da (x * 55000, SDS-PAGE) [Lotfy 1996]
pI in Nicotiana tabacum: 4.6 (isoelectric focusing) [Lotfy 1996]

Protein in Solanum tuberosum: studied in [Lotfy 1994, Lotfy 1995]
Substrates and products in Solanum tuberosum: feruloyl-CoA + 1-dodecanol -> CoA + (E)-dodecyl 3-(4-hydroxy-3-methoxyphenyl)acrylate (49% of the activity with 16-hydroxypalmitic acid) [Lotfy 1994]; feruloyl-CoA + 1-hexadecanol -> CoA + (E)-hexadecyl 3-(4-hydroxy-3-methoxyphenyl)acrylate (52% of the activity with 16-hydroxypalmitic acid) [Lotfy 1994]; feruloyl-CoA + 1-pentadecanol -> CoA + (E)-pentadecyl 3-(4-hydroxy-3-methoxyphenyl)acrylate (53% of the activity with 16-hydroxypalmitic acid) [Lotfy 1994]; feruloyl-CoA + 1-tetradecanol -> CoA + (E)-tetradecyl 3-(4-hydroxy-3-methoxyphenyl)acrylate (82% of the activity with 16-hydroxypalmitic acid) [Lotfy 1994, Lotfy 1995]; feruloyl-CoA + 15-hydroxypentadecanoic acid -> CoA + (E)-15-(3-(4-hydroxy-3-methoxyphenyl)acryloyloxy)pentadecanoic acid (68% of the activity with 16-hydroxypalmitate) [Lotfy 1994]; feruloyl-CoA + 16-hydroxypalmitic acid -> CoA + (E)-16-(3-(4-hydroxy-3-methoxyphenyl)acryloyloxy)hexadecanoic acid [Lotfy 1994, Lotfy 1995]; feruloyl-CoA + hexadecane-1,16-diol -> CoA + (E)-16-hydroxyhexadecyl 3-(4-hydroxy-3-methoxyphenyl)acrylate (52% of the activity with 16-hydroxypalmitic acid; product: no formation of the diferulate) [Lotfy 1994]; p-coumaroyl-CoA + 16-hydroxypalmitic acid -> CoA + (E)-16-(3-(4-hydroxyphenyl)acryloyloxy)hexadecanoic acid (51% of the activity with feruloyl-CoA) [Lotfy 1994]; sinapoyl-CoA + 16-hydroxypalmitic acid -> CoA + (E)-16-(3-(4-hydroxy-3,5-dimethoxyphenyl)acryloyloxy)hexadecanoic acid (50% of the activity with feruloyl-CoA) [Lotfy 1994]
Inhibitors (-) in Solanum tuberosum: Tris-HCl (60% of maximal activity in Tris-HCl compared with potassium phosphate buffer) [Lotfy 1994]
KM in Solanum tuberosum: 0.001 mM for 16-hydroxypalmitic acid (pH 7.0, 30°C) [Lotfy 1994]; 0.0017 mM for hexadecan-1,16-diol (pH 7.0, 30°C) [Lotfy 1994]; 0.004 mM for 1-Tetradecanol (pH 7.0, 30°C) [Lotfy 1994]; 0.005 mM for feruloyl-CoA (pH 7.0, 30°C) [Lotfy 1994]; 0.005 mM for 1-Dodecanol (pH 7.0, 30°C) [Lotfy 1994]; 0.0071 mM for sinapoyl-CoA (pH 7.0, 30°C) [Lotfy 1994]; 0.0095 mM for 1-pentadecanol (pH 7.0, 30°C) [Lotfy 1994]; 0.01 mM for 1-hexadecanol (pH 7.0, 30°C) [Lotfy 1994]; 0.0143 mM for p-Coumaroyl-CoA (pH 7.0, 30°C) [Lotfy 1994]; 0.0168 mM for 15-hydroxypentadecanoic acid (pH 7.0, 30°C) [Lotfy 1994]
Specific activity in Solanum tuberosum: 0.00083 µmol/min/mg (substrate 1-tetradecanol, pH 7.0) [Lotfy 1995]; 0.001 µmol/min/mg (substrate 16-hydroxypalmitate, pH 7.0) [Lotfy 1995]
Source tissue in Solanum tuberosum: tuber (wound-healing tuber disc) [Lotfy 1994]
pH optimum in Solanum tuberosum: 7 (potassium phosphate buffer, 60% of maximal activity in Tris-HCl) [Lotfy 1994]
pH range in Solanum tuberosum: 5.5 (half-maximal activity) [Lotfy 1994]; 7.5 (half-maximal activity) [Lotfy 1994]; 10 (5% of maximal acitvity) [Lotfy 1994]

Protein in Pyrus pyrifolia: studied in [Shi 2019]
Function in Pyrus pyrifolia: metabolism (rain shelter treatment may affect phenylalanine lignin monomer synthesis and subsequent cork accumulation by altering the expression or enzyme activities of phenylalanine ammonia lyase (PAL), catechol-O-methyltransferase (COMT), cinnamoyl-CoA reductase (CCR), cinnamyl alcohol dehydrogenase (CAD), peroxidase (POD), and omega-hydroxypalmitate O-feruloyl transferase (HHT1), thus decreasing exocarp russet accumulation in semi-russet pear) [Shi 2019]
Expression in Pyrus pyrifolia: down-regulated (significantly down-regulated in the rain shelter group compared to those in the control group) [Shi 2019]
Source tissue in Pyrus pyrifolia: fruit [Shi 2019]
Application in Pyrus pyrifolia: agriculture (rain shelter treatment may affect phenylalanine lignin monomer synthesis and subsequent cork accumulation by altering the expression or enzyme activities of phenylalanine ammonia lyase (PAL), catechol-O-methyltransferase (COMT), cinnamoyl-CoA reductase (CCR), cinnamyl alcohol dehydrogenase (CAD), peroxidase (POD), and omega-hydroxypalmitate O-feruloyl transferase (HHT1), thus decreasing exocarp russet accumulation in semi-russet pear) [Shi 2019]
Names used in Pyrus pyrifolia: HHT1 [Shi 2019]; omega-hydroxypalmitate O-feruloyl transferase [Shi 2019]

Protein in Allium ampeloprasum: studied in [Lotfy 1995]
Substrates and products in Allium ampeloprasum: feruloyl-CoA + 1-tetradecanol -> CoA + (E)-tetradecyl 3-(4-hydroxy-3-methoxyphenyl)acrylate (82% of the activity with 16-hydroxypalmitic acid) [Lotfy 1995]; feruloyl-CoA + 16-hydroxypalmitic acid -> CoA + (E)-16-(3-(4-hydroxy-3-methoxyphenyl)acryloyloxy)hexadecanoic acid [Lotfy 1995]
Specific activity in Allium ampeloprasum: 0.0014 µmol/min/mg (substrate 1-tetradecanol, pH 7.0) [Lotfy 1995]; 0.0024 µmol/min/mg (substrate 16-hydroxypalmitate, pH 7.0) [Lotfy 1995]

Protein in Taraxacum officinale: studied in [Lotfy 1995]
Substrates and products in Taraxacum officinale: feruloyl-CoA + 1-tetradecanol -> CoA + (E)-tetradecyl 3-(4-hydroxy-3-methoxyphenyl)acrylate (82% of the activity with 16-hydroxypalmitic acid) [Lotfy 1995]; feruloyl-CoA + 16-hydroxypalmitic acid -> CoA + (E)-16-(3-(4-hydroxy-3-methoxyphenyl)acryloyloxy)hexadecanoic acid [Lotfy 1995]
Specific activity in Taraxacum officinale: 0.000048 µmol/min/mg (substrate 1-tetradecanol, pH 7.0) [Lotfy 1995]; 0.000075 µmol/min/mg (substrate 16-hydroxypalmitate, pH 7.0) [Lotfy 1995]

References:
[Lotfy 1994] Lotfy, S.; Negrel, J.; Javelle, F. Formation of omega-feruloyloxypalmitic acid by an enzyme from wound-healing potato tuber disks (1994), Phytochemistry, 35, 1419-1424.
[Lotfy 1995] Lotfy, S.; Javelle, F.; Negrel, J. Distribution of hydroxycinnamoyl-CoA: omega-Hydroxypalmitic acid O-hydroxycinnamoyltransferase in higher plants (1995), Phytochemistry, 40, 389-391.
[Lotfy 1996] Lotfy, S.; Javelle, F.; Negrel, J. Purification and characterization of hydroxycinnamoyl-coenzyme A:omega-hydroxypalmitic acid O-hydroxycinnamoyltransferase from tobacco (Nicotiana tabacum) cell-suspension cultures (1996), Planta, 199, 475-480.
[Shi 2019] Shi, C.; Qi, B.; Wang, X.; Shen, L.; Luo, J.; Zhang, Y. Proteomic analysis of the key mechanism of exocarp russet pigmentation of semi-russet pear under rainwater condition (2019), Sci. Hortic., 254, 178-186 .